Organism: Bacteria and Archaea
Source: COG database 2024

Orthologous groups:
- PlsC: 1-acyl-sn-glycerol-3-phosphate acyltransferase (COG0204; category lipid transport and metabolism; PDB 1IUQ)
- PgsA: Phosphatidylglycerophosphate synthase (COG0558; category lipid transport and metabolism; PDB 4MND)
- CdsA: CDP-diglyceride synthetase (COG0575; category lipid transport and metabolism; PDB 4Q2E)
- PgpB: Membrane-associated phospholipid phosphatase (COG0671; category lipid transport and metabolism; PDB 1D2T)
- Psd: Phosphatidylserine decarboxylase (COG0688; category lipid transport and metabolism; PDB 6L06)
- PgpA: Phosphatidylglycerophosphatase A (COG1267; category lipid transport and metabolism; PDB 1RFZ)
- Cls: Phosphatidylserine/phosphatidylglycerophosphate/cardiolipin synthase (COG1502; category lipid transport and metabolism; PDB 1BYR)
- PlsB: Glycerol-3-phosphate O-acyltransferase (COG2937; category lipid transport and metabolism)

Pathway or functional system: Phospholipid biosynthesis
